Duane Retraction Syndrome, Type 3
Organism: Homo sapiens
Source: DisGeNet, disease

Members (3):
CHN1, MAFB, SALL4